Organism: Simian virus 5 (isolate canine/CPI+)
EC: 3.2.1.18
Specific function: Attaches the virus to sialic acid-containing cell receptors and thereby initiating infection. Binding of HN protein to the receptor induces a conformational change that allows the F protein to trigger virion/cell membranes fusion (By similarity).Neuraminidase activity ensures the efficient spread of the virus by dissociating the mature virions from the neuraminic acid containing glycoproteins.
Domains: HN (PF00423)

## Gene Ontology
Biological process: virion attachment to host cell; viral entry into host cell
Cellular component: host cell plasma membrane; viral envelope; virion membrane; integral to membrane
Molecular function: host cell surface receptor binding; exo-alpha-(2->8)-sialidase activity; exo-alpha-(2->6)-sialidase activity; exo-alpha-(2->3)-sialidase activity

## References
PMID 1765772

Protein: Hemagglutinin-neuraminidase (gene HN, UniProt P28884, HMDBP14356)